Pathway: dTTP biosynthesis
Organism: Herpesvirus ateles

Class: Pyrimidine metabolism

Member: Thymidylate synthase, gene TS, UniProt P12462, EC 2.1.1.45
  dUMP + (6R)-5,10-methylene-5,6,7,8-tetrahydrofolate = 7,8-dihydrofolate + dTMP [RHEA:12104]
